Organism: Shigella flexneri serotype 5b (strain 8401)

Sub-pathway: 1,4-dihydroxy-2-naphthoate from chorismate
Step 2 of 7: 2-succinyl-5-enolpyruvyl-6-hydroxy-3-cyclohexene-1-carboxylate synthase, gene menD (SFV_2335), UniProt Q0T2L9, EC 2.2.1.9
  isochorismate + 2-oxoglutarate + H(+) = 5-enolpyruvoyl-6-hydroxy-2-succinyl-cyclohex-3-ene-1-carboxylate + CO2 [RHEA:25593]
  Cofactors: Mg(2+), Mn(2+), thiamine diphosphate
  Function: Catalyzes the thiamine diphosphate-dependent decarboxylation of 2-oxoglutarate and the subsequent addition of the resulting succinic semialdehyde-thiamine pyrophosphate anion to isochorismate to yield 2-succinyl-5-enolpyruvyl-6-hydroxy-3-cyclohexene-1-carboxylate (SEPHCHC).
  Evidence for the pathway: by sequence model
Step 3 of 7: 2-succinyl-6-hydroxy-2,4-cyclohexadiene-1-carboxylate synthase, gene menH (SFV_2334), UniProt Q0T2M0, EC 4.2.99.20
  5-enolpyruvoyl-6-hydroxy-2-succinyl-cyclohex-3-ene-1-carboxylate = (1R,6R)-6-hydroxy-2-succinyl-cyclohexa-2,4-diene-1-carboxylate + pyruvate [RHEA:25597]
  Evidence for the pathway: by sequence model

Pathway: 1,4-dihydroxy-2-naphthoate biosynthesis (quinol/quinone metabolism) in Shigella flexneri serotype 5b (strain 8401).
